Curated chemical-gene interactions, Comparative Toxicogenomics Database
Organism: Homo sapiens

Interactions in context:
- the compound inhibits the reaction [Trp-Lys-Tyr-Met-Val-Met results in increased phosphorylation of AKT1 protein] (PMID 34144024)
- the compound inhibits the reaction [Trp-Lys-Tyr-Met-Val-Met results in increased phosphorylation of MAPK1 protein] (PMID 34144024)
- the compound inhibits the reaction [Trp-Lys-Tyr-Met-Val-Met results in increased phosphorylation of MAPK3 protein] (PMID 34144024)
- the compound inhibits the reaction [Trp-Lys-Tyr-Met-Val-Met results in increased phosphorylation of SRC protein] (PMID 34144024)

Effects on cell and tissue processes:
- the compound promotes the reaction [epsilon-viniferin inhibits the reaction [[N-Formylmethionine Leucyl-Phenylalanine results in increased superoxide anion generation] which results in increased abundance of Superoxides]], in Neutrophils (PMID 34144024)

Compound: tryptophyl-arginyl-tryptophyl-tryptophyl-tryptophyl-tryptophanamide (MeSH C509690)
